# TGL5 (Triacylglycerol lipase 5, Q12043), Saccharomyces cerevisiae S288c

Lipid metabolism enzyme curated in SwissLipids (SLP:000000054). Curated reactions: 2.

- 1-(9Z-octadecenoyl)-sn-glycero-3-phosphate + (9Z)-octadecenoyl-CoA => CoA + 1,2-di-(9Z-octadecenoyl)-sn-glycero-3-phosphate [RHEA:37132]
- hexadecanoyl-CoA + 1-(9Z-octadecenoyl)-sn-glycero-3-phosphate => 1-hexadecanoyl-2-(9Z-octadecenoyl)-sn-glycero-3-phosphate + CoA [RHEA:42593]